tetrathionate reduction I (to thiosulfate) (MetaCyc pathway)

2 reactions in ModelSEED biochemistry, ordered through shared intermediates.

1. Tetrathionate + Donor-H2 <=> 2 H2S2O3 + Acceptor
  tetrathinate reductase (disproportionating), rxn24854; EC 1.97.1.-
2. 2 H+ [outside] + Tetrathionate [outside] + Donor-H2 [inside] <=> 2 H+ [inside] + 2 H2S2O3 [outside] + Acceptor [inside]
  tetrathinate reductase (disproportionating), rxn47978; EC 1.21.99.M4

Classes: Tetrathionate Reduction; Electron Transfer; Sulfur Compound Metabolism; Inorganic Nutrient Metabolism; Generation of Precursor Metabolite and Energy; Degradation/Utilization/Assimilation

Contained in: superpathway of tetrathionate reduction (Salmonella typhimurium)